SynGO synapse annotation of Eif3b
GO-CAM causal activity model. Organism: Mus musculus.
Rationale: The supplemental table S1 contains proteins identified in the PSD preparation (Synaptic junctional protein preparation). For proteins coming from datasets derived from PSD (detergent-resistant synaptic junctions) preparations without defined selection / enrichment of the pre- or postsynaptic compartment we cannot assign these proteins to excitatory and/or inhibitory nor to the presynapse or / and postsynapse without further information. 8/8/2017 Pim - Listed in Suppl Table I as 'Eukaryotic translation initiation factor 3 subunit 9'. Experimental description: "Briefly, adult mouse brains (2-16 months, 20 animals, 10 g wet weight) were homogenized ..." p. 915

Annotated activities:
1. activity of Eif3b [cell fractionation, mass spectrometry: PMID 16452087]
   occurs in: synapse (part of brain) [PMID 16452087]

Gene products: Eif3b